Signalling family: PDGF signalling
Organism: Homo sapiens
Source: CellChatDB v2

Ligand -> receptor pairs (+ joins subunits):
PDGFA -> PDGFRA (secreted signaling; PMID 15207812)
PDGFA -> PDGFRB (secreted signaling; PMID 15207812)
PDGFB -> PDGFRA (secreted signaling; PMID 15207812)
PDGFB -> PDGFRB (secreted signaling; PMID 15207812)
PDGFC -> PDGFRA (secreted signaling; PMID 15207812)
PDGFD -> PDGFRB (secreted signaling; PMID 15207812)

Soluble antagonists: SPARC
Ligand-side genes: PDGFA (Platelet-derived growth factor subunit A); PDGFB (Platelet-derived growth factor subunit B); PDGFC (Platelet-derived growth factor C); PDGFD (Platelet-derived growth factor D)
Receptor genes: PDGFRA (Platelet-derived growth factor receptor alpha); PDGFRB (Platelet-derived growth factor receptor beta)